dimethylallyl-diphosphate:dimethylallyl-diphosphate dimethylallyltransferase (chrysanthemyl-diphosphate-forming)
KEGG reaction R08948

Equation:
2 Dimethylallyl diphosphate <=> Diphosphate + Chrysanthemyl diphosphate

Compounds:
- Diphosphate (C00013, H4P2O7)
- Dimethylallyl diphosphate (C00235, C5H12O7P2)
- Chrysanthemyl diphosphate (C18051, C10H20O7P2)

Substrate-product pairs:
- Dimethylallyl diphosphate / Chrysanthemyl diphosphate (RC02385)

Pathways:
- alpha-Linolenic acid metabolism (map00592)
- Biosynthesis of secondary metabolites (map01110)

Enzymes:
- chrysanthemyl diphosphate synthase (EC 2.5.1.67)

Orthologs:
- chrysanthemyl/lavandulyl diphosphate synthase / chrysanthemol synthase (CDS, FDS-5, K29095)

Cross-references:
- RHEA: 14012
